Organism: Mus musculus
Source: miRTarBase
Content: experimentally tested microRNA to target interactions; genes are those of the organism named

Weak evidence from HITS-CLIP, PMID 21258322 (26):
Il11, Esp6, Arl16, Borcs7, Arid3a, Zfp935, Afg3l1, Ube2c, Tirap, Tmcc3, Atg10, Gad2, Ptgr3, Kif1c, Gabpb2, Dusp8, Mau2, Slc7a10, Bace1, Timm17b, Csf1, Otud7b, Tnrc6a, Fkbp6, Tmppe,
Ccdc32

Weak evidence from HITS-CLIP, PMID 23142080 (244):
Uqcc4, Dcx, Ern2, Itgb6, Zfp329, Epb41l5, Spen, Prkd3, Gm13611, Cspg4, Cpox, Pms2, Fbxl18, D16Ertd472e, Rhoj, Bmp2, Zbtb21, Prokr2, Lsm11, Nuak2, Osbp, Vcan, Tmpo, Ildr2, Bcl11b,
Dtna, Ncoa1, Phactr3, Hars1, Slc1a3, Cdk13, Nos3, Csnk1g1, Ptprj, Lmna, Dcaf6, Acod1, Mrpl19, Hao1, Lrrc8e, Map3k1, Hycc2, Ccdc71, Srrm1, Pum2, Sgms1, Nrxn1, Slc16a6, Ctbp2, Pdzd2,
P4ha1, Stxbp5, Slc7a12, Col4a1, Cox10, Mkrn2os, Cfap53, Nanos1, Nsd2, Stx3, Cr2, Gjd4, Ppih, Zfp26, Cytip, Gdf3, Edaradd, Ing5, Lpin1, D630003M21Rik, Bltp3b, Ikzf1, Cflar, Tm9sf4, Dusp10,
Slco3a1, Pax2, Dapk1, Amer2, Ptchd4, Cp, Kcnc3, Tpp1, Znrf1, Ctdspl2, Zfp120, Rnf152, Trabd2b, Mthfd2, Glul, Peg3, Pmepa1, Ssbp3, Hoxc10, Fndc3b, Clcn3, Asph, Camkk2, Krt24, Zfp871,
Sorcs3, Itga9, Kif21a, Rnf170, Trio, Nfic, Lrrc4c, Angel2, Nid1, Adrb1, Fnip1, Fsd1l, Cdh4, Auts2, Nras, Lrrc75b, Pknox1, Mindy2, Ca8, Foxq1, Cybb, Rnf11, Xpo7, Tnpo3, Pgm2l1,
Plet1, Lsm12, Tectb, Enpp3, Nr3c1, Slf2, Sstr1, Peak1, Ptges3, Hecw1, Zfp263, Mak, Zic4, Lrrc58, Sel1l, Slamf1, Ifitm10, Pds5b, Lpp, Dst, Ammecr1l, Prf1, Pld5, Hoxb1, Cep97,
Zfhx3, Celf2, Homer1, Lig4, E2f2, Stx8, Asxl2, Ccnd1, Hoxb3, Chst1, Veph1, Rbm47, Sp3, Pak6, Bicd1, Vdr, Hcn1, Klhl31, Rspry1, Rell1, Ubxn2b, Yipf5, Limd1, Hs6st2, Hjurp,
Ncbp3, Zzz3, Rprd1b, Cnih4, B3galt1, Zfp641, Kcnj15, Lpl, Gm15455, Naaa, Cdadc1, Tfb2m, Npm3, Gabra1, Nr2c1, Klk9, Nyap2, Kcnma1, Chic1, Cadm2, Tspyl5, Plekhm3, Casz1, Ndor1, Daxx,
Col8a1, Foxp1, Zmat3, Bean1, Pou2f2, Opcml, Efna5, Dpy19l1, Arb2a, Mgll, Apbb2, Sco1, Bach2, Ppara, Acot2, Dlgap4, Parp3, Kdm5a, Zyg11b, Atxn3, Pacsin1, Ube2k, Ocrl, Cdc14b, Pdik1l,
Pphln1, Itgb4, Tcf23, Map1a, Runx1t1, Smarcc1, Bet1l, Fam161b, Clpb, Irak1, Mtcl3, Jkamp, Fyn, Isg15, Kdsr, Usp2, Cpeb3, Ms4a6b, Nav1

Weak evidence from HITS-CLIP, PMID 23597149 (3):
- Apba2 (amyloid beta precursor protein binding family A member 2)
- Dbndd2 (dysbindin domain containing 2)
- Magt1 (magnesium transporter 1)

Weak evidence from HITS-CLIP, PMID 25083871 (67):
Mob4, A830018L16Rik, Gnaz, Arhgef9, Hyal1, Zfp933, Smyd4, Tnfaip1, Arpc4, 5730455P16Rik, Slc17a8, Tgoln1, Hif1a, Cdh12, Trim39, Polr1g, Zbtb35, Glrx2, Tmem50a, Rlig1, Rragb, Btg1, Jdp2, Agl, Grb14,
Mtf2, Tmod1, Atxn1, Ybx1, Kdm7a, Pik3c2a, Med13, Med16, Ybey, Prdm16, Cdyl2, Cbx6, Mob3c, Runx2, Epg5, Zfp280d, Gprc5c, Kremen2, Amer1, Rad18, Spc24, Synj1, Pcnp, Camta1, Zfp568,
Kif11, Mettl2, G3bp2, Dph6, Agtrap, Brd4, Tpm3, Oacyl, Rfx3, Zmat1, Jakmip1, Slc23a1, Mmp11, Crebrf, Ccdc167, Egfr, Nucleolin

Weak evidence from HITS-CLIP, PMID 26203562 (3):
Gpx5, Mrpl17, Triml1

microRNA: mmu-miR-129-5p
